# ZDHHC17
Organism: Homo sapiens

Complexes listed under this subunit:
- ZDHHC17 x3 [PDB; PDB:3eu9]